rhoifolin
Rattus norvegicus, Comparative Toxicogenomics Database, MeSH C089378

Rhoifolin results in increased expression of protein:
- Hmox1 (PMID 35139424)

Rhoifolin binds to protein:
- Nfe2l2 (PMID 35139424)

Interactions in context:
- rhoifolin inhibits the reaction [IL1B protein results in decreased expression of ACAN mRNA] (PMID 35139424)
- rhoifolin inhibits the reaction [IL1B protein results in decreased expression of ACAN protein] (PMID 35139424)
- 3-methyladenine inhibits the reaction [rhoifolin inhibits the reaction [IL1B protein results in increased expression of ADAMTS5 protein]] (PMID 34122080)
- rhoifolin inhibits the reaction [IL1B protein results in increased expression of ADAMTS5 protein] (PMID 34122080)
- rhoifolin inhibits the reaction [IL1B protein results in increased phosphorylation of AKT1 protein] (PMID 34122080)
- rhoifolin inhibits the reaction [IL1B protein results in decreased expression of ATG12 protein] (PMID 34122080)
- rhoifolin inhibits the reaction [IL1B protein results in decreased expression of ATG5 protein] (PMID 34122080)
- rhoifolin inhibits the reaction [Cisplatin results in increased expression of BAX mRNA] (PMID 37915485)
- rhoifolin inhibits the reaction [Cisplatin results in decreased expression of BCL2 mRNA] (PMID 37915485)
- rhoifolin inhibits the reaction [IL1B protein results in decreased expression of BECN1 protein] (PMID 34122080)
- rhoifolin inhibits the reaction [Cisplatin results in increased expression of CASP3 mRNA] (PMID 37915485)
- rhoifolin inhibits the reaction [Cisplatin results in decreased activity of CAT protein] (PMID 37915485)
- rhoifolin inhibits the reaction [Tobacco Smoke Pollution results in decreased activity of CAT protein] (PMID 39001681)
- rhoifolin inhibits the reaction [IL1B protein results in increased expression of CDKN1A protein] (PMID 35139424)
- rhoifolin inhibits the reaction [IL1B protein results in increased expression of CDKN2A protein] (PMID 35139424)
- 3-methyladenine inhibits the reaction [rhoifolin inhibits the reaction [IL1B protein results in decreased expression of COL2A1 protein]] (PMID 34122080)
- rhoifolin inhibits the reaction [IL1B protein results in decreased expression of COL2A1 mRNA] (PMID 35139424)
- rhoifolin inhibits the reaction [IL1B protein results in decreased expression of COL2A1 protein] (PMID 34122080, 35139424)
- rhoifolin inhibits the reaction [Cisplatin results in decreased activity of GSR protein] (PMID 37915485)
- rhoifolin inhibits the reaction [Cisplatin results in decreased expression of HSD17B3 mRNA] (PMID 37915485)
- rhoifolin inhibits the reaction [Cisplatin results in decreased expression of HSD3B1 mRNA] (PMID 37915485)
- 3-methyladenine inhibits the reaction [rhoifolin inhibits the reaction [IL1B protein results in increased expression of MMP13 protein]] (PMID 34122080)
- 3-methyladenine inhibits the reaction [rhoifolin inhibits the reaction [IL1B protein results in increased expression of NOS2 protein]] (PMID 34122080)
- 3-methyladenine inhibits the reaction [rhoifolin inhibits the reaction [IL1B protein results in increased expression of PTGS2 protein]] (PMID 34122080)
- rhoifolin inhibits the reaction [Cisplatin results in increased expression of IL1B protein] (PMID 37915485)
- rhoifolin inhibits the reaction [Freund's Adjuvant results in increased expression of and results in increased secretion of IL1B protein] (PMID 32401927)
- rhoifolin inhibits the reaction [Freund's Adjuvant results in increased expression of IL1B mRNA] (PMID 32401927)
- rhoifolin inhibits the reaction [IL1B protein results in increased degradation of NFKBIA protein] (PMID 35139424)
- rhoifolin inhibits the reaction [IL1B protein results in increased expression of and results in increased secretion of IL6 protein] (PMID 35139424)
- rhoifolin inhibits the reaction [IL1B protein results in increased expression of and results in increased secretion of MMP3 protein] (PMID 35139424)
- rhoifolin inhibits the reaction [IL1B protein results in increased expression of and results in increased secretion of TNF protein] (PMID 35139424)
- rhoifolin inhibits the reaction [IL1B protein results in increased expression of IL6 mRNA] (PMID 35139424)
- rhoifolin inhibits the reaction [IL1B protein results in increased expression of MMP13 mRNA] (PMID 35139424)
- rhoifolin inhibits the reaction [IL1B protein results in increased expression of MMP13 protein] (PMID 34122080, 35139424)
- rhoifolin inhibits the reaction [IL1B protein results in increased expression of MMP3 mRNA] (PMID 35139424)
- rhoifolin inhibits the reaction [IL1B protein results in increased expression of NOS2 protein] (PMID 34122080)
- rhoifolin inhibits the reaction [IL1B protein results in increased expression of PTGS2 protein] (PMID 34122080)
- rhoifolin inhibits the reaction [IL1B protein results in increased expression of SQSTM1 protein] (PMID 34122080)
- rhoifolin inhibits the reaction [IL1B protein results in increased expression of TNF mRNA] (PMID 35139424)
- rhoifolin inhibits the reaction [IL1B protein results in increased expression of TP53 protein] (PMID 35139424)
- rhoifolin inhibits the reaction [IL1B protein results in increased localization of RELA protein] (PMID 35139424)
- rhoifolin inhibits the reaction [IL1B protein results in increased phosphorylation of MAPK8 protein] (PMID 34122080)
- rhoifolin inhibits the reaction [IL1B protein results in increased phosphorylation of MTOR protein] (PMID 34122080)
- rhoifolin inhibits the reaction [Lipopolysaccharides results in increased secretion of IL1B protein] (PMID 32617861)
- rhoifolin inhibits the reaction [Tobacco Smoke Pollution results in increased expression of IL1B mRNA] (PMID 39001681)
- rhoifolin inhibits the reaction [Tobacco Smoke Pollution results in increased expression of IL1B protein] (PMID 39001681)
- rhoifolin inhibits the reaction [Cisplatin results in increased expression of IL6 protein] (PMID 37915485)
- rhoifolin inhibits the reaction [Freund's Adjuvant results in increased expression of and results in increased secretion of IL6 protein] (PMID 32401927)
- rhoifolin inhibits the reaction [Freund's Adjuvant results in increased expression of IL6 mRNA] (PMID 32401927)
- rhoifolin inhibits the reaction [Lipopolysaccharides results in increased secretion of IL6 protein] (PMID 32617861)
- rhoifolin inhibits the reaction [Tobacco Smoke Pollution results in increased expression of IL6 mRNA] (PMID 39001681)
- rhoifolin inhibits the reaction [Tobacco Smoke Pollution results in increased expression of IL6 protein] (PMID 39001681)
- rhoifolin results in increased expression of and results in increased localization of NFE2L2 protein (PMID 35139424)
- rhoifolin inhibits the reaction [Cisplatin results in increased expression of NFKB1 protein] (PMID 37915485)
- rhoifolin inhibits the reaction [Freund's Adjuvant results in increased phosphorylation of NFKBIA protein] (PMID 32401927)
- rhoifolin inhibits the reaction [Cisplatin results in increased expression of PTGS2 protein] (PMID 37915485)
- rhoifolin inhibits the reaction [Freund's Adjuvant results in increased phosphorylation of RELA protein] (PMID 32401927)
- rhoifolin inhibits the reaction [Cisplatin results in decreased expression of STAR mRNA] (PMID 37915485)
- rhoifolin inhibits the reaction [Cisplatin results in increased expression of TNF protein] (PMID 37915485)
- rhoifolin inhibits the reaction [Freund's Adjuvant results in increased expression of and results in increased secretion of TNF protein] (PMID 32401927)
- rhoifolin inhibits the reaction [Freund's Adjuvant results in increased expression of TNF mRNA] (PMID 32401927)
- rhoifolin inhibits the reaction [Lipopolysaccharides results in increased secretion of TNF protein] (PMID 32617861)
- rhoifolin inhibits the reaction [Tobacco Smoke Pollution results in increased expression of TNF mRNA] (PMID 39001681)
- rhoifolin inhibits the reaction [Tobacco Smoke Pollution results in increased expression of TNF protein] (PMID 39001681)

Effects on cell and tissue processes:
- rhoifolin inhibits the reaction [IL1B protein results in decreased autolysosome], in Knee, Chondrocytes, Cells, Cultured (PMID 34122080)
- rhoifolin inhibits the reaction [IL1B protein results in decreased autophagosome], in Knee, Chondrocytes, Cells, Cultured, Autophagosomes (PMID 34122080)
- rhoifolin inhibits the reaction [IL1B protein results in increased negative regulation of autophagosome assembly], in Knee, Chondrocytes, Cells, Cultured, Autophagosomes (PMID 34122080)
- rhoifolin inhibits the reaction [[Cisplatin results in increased negative regulation of catalase activity] which results in decreased activity of CAT protein], in Testis (PMID 37915485)
- rhoifolin inhibits the reaction [[Tobacco Smoke Pollution results in increased negative regulation of catalase activity] which results in decreased activity of CAT protein], in Lung (PMID 39001681)
- rhoifolin inhibits the reaction [Cisplatin results in increased negative regulation of flagellated sperm motility], in Testis, Spermatozoa (PMID 37915485)
- rhoifolin inhibits the reaction [[Cisplatin results in increased negative regulation of follicle-stimulating hormone secretion] which results in decreased abundance of FSH protein], in Plasma (PMID 37915485)
- rhoifolin inhibits the reaction [Cisplatin results in increased negative regulation of glutathione peroxidase activity], in Testis (PMID 37915485)
- rhoifolin inhibits the reaction [Freund's Adjuvant results in increased negative regulation of glutathione peroxidase activity], in Cartilage, Articular (PMID 32401927)
- rhoifolin inhibits the reaction [Tobacco Smoke Pollution results in increased negative regulation of glutathione peroxidase activity], in Lung (PMID 39001681)
- rhoifolin inhibits the reaction [[Cisplatin results in increased negative regulation of luteinizing hormone secretion] which results in decreased abundance of LHB protein], in Plasma (PMID 37915485)
- rhoifolin inhibits the reaction [Cisplatin results in increased negative regulation of superoxide dismutase activity], in Testis (PMID 37915485)
- rhoifolin inhibits the reaction [Freund's Adjuvant results in increased negative regulation of superoxide dismutase activity], in Cartilage, Articular (PMID 32401927)
- rhoifolin inhibits the reaction [Tobacco Smoke Pollution results in increased negative regulation of superoxide dismutase activity], in Lung (PMID 39001681)
- rhoifolin inhibits the reaction [[Cisplatin results in increased negative regulation of testosterone secretion] which results in decreased abundance of Testosterone], in Plasma (PMID 37915485)
- rhoifolin inhibits the reaction [IL1B protein results in increased positive regulation of cellular senescence], in Knee, Chondrocytes, Cells, Cultured (PMID 35139424)
- rhoifolin inhibits the reaction [IL1B protein results in increased positive regulation of extracellular matrix constituent secretion], in Knee, Chondrocytes, Cells, Cultured (PMID 35139424)
- rhoifolin inhibits the reaction [IL1B protein results in increased positive regulation of phosphatidylinositol 3-kinase signaling], in Knee, Chondrocytes, Cells, Cultured (PMID 34122080)
- rhoifolin inhibits the reaction [[Cisplatin results in increased positive regulation of reactive oxygen species biosynthetic process] which results in increased abundance of Reactive Oxygen Species], in Testis (PMID 37915485)
- rhoifolin inhibits the reaction [Cisplatin results in decreased seminiferous tubule development], in Seminiferous Tubules (PMID 37915485)
- rhoifolin inhibits the reaction [Cisplatin results in decreased spermatid development], in Testis, Spermatids (PMID 37915485)
- rhoifolin inhibits the reaction [Cisplatin results in decreased spermatogenesis], in Testis, Spermatozoa (PMID 37915485)
- rhoifolin inhibits the reaction [Cisplatin results in increased sperm flagellum], in Testis, Sperm Tail (PMID 37915485)
- rhoifolin inhibits the reaction [Cisplatin results in increased sperm head], in Testis, Sperm Head (PMID 37915485)
- rhoifolin inhibits the reaction [Cisplatin results in increased sperm midpiece], in Testis, Sperm Midpiece (PMID 37915485)
